iodide(out) + 2 Na(+)(out) = iodide(in) + 2 Na(+)(in)
Rhea reaction RHEA:71207

Left side:
- iodide (outside): CHEBI:16382; formula I, charge -1; SMILES [I-]
- 2 x Na(+) [sodium(1+)] (outside): CHEBI:29101; formula Na, charge 1; SMILES [Na+]
Right side:
- iodide (inside): CHEBI:16382; formula I, charge -1; SMILES [I-]
- 2 x Na(+) [sodium(1+)] (inside): CHEBI:29101; formula Na, charge 1; SMILES [Na+]
Reaction SMILES (left to right): [I-].[Na+].[Na+]>>[I-].[Na+].[Na+]
Status: approved, transport across a membrane, chemically balanced.
Cross-references: Reactome R-HSA-209910.3

Enzymes curated in Swiss-Prot (7 proteins, 4 organisms):
- Homo sapiens (Human): SLC5A5, Sodium/iodide cotransporter (Q92911; experimental; PMID:12488351, PMID:18372236, PMID:18708479, PMID:20797386, PMID:31310151, PMID:32084174, PMID:8806637, PMID:9329364); SLC5A6, Sodium-dependent multivitamin transporter (Q9Y289; experimental; PMID:20980265)
- Mus musculus (Mouse): Slc5a6, Sodium-dependent multivitamin transporter (Q5U4D8; by similarity); Slc5a5, Sodium/iodide cotransporter (Q99PN0; experimental; PMID:11716040, PMID:18372236, PMID:32084174)
- Rattus norvegicus (Rat): Slc5a6, Sodium-dependent multivitamin transporter (O70247; by similarity); Slc5a5, Sodium/iodide cotransporter (Q63008; experimental; PMID:32084174, PMID:36517601, PMID:8559252, PMID:9341168)
- Oryctolagus cuniculus (Rabbit): SLC5A6, Sodium-dependent multivitamin transporter (Q9XT77; by similarity)

Literature: PMID:9341168, PMID:20980265, PMID:22011571
